# PaaR regulon

Organism: Roseobacter sp. MED193
Source: RegPrecise 3
Regulator type: Transcription factor
Regulation mode: repressor
Size: 6 genes in 2 operons
Method: comparative genomics reconstruction; positions are relative to the first gene's start codon

Regulated operons:
- paaZ-paaX. Site: ATAAACCGACCGGACGGTCAAT at -114 (score 6.7). Genes: paaZ (MED193_17304): Aldehyde dehydrogenase (EC 1.2.1.3), PaaZ; paaX (MED193_17299): Phenylacetic acid degradation operon negative regulatory protein paaX.
- paaF-paaY-paaK-paaR. Site: ATTGACCGTCCGGTCGGTTTAT at -95 (score 6.7). Genes: paaF (MED193_17309): Enoyl-CoA hydratase (EC 4.2.1.17); paaY (MED193_17314): thioesterase superfamily protein; paaK (MED193_17319): Phenylacetate-coenzyme A ligase (EC 6.2.1.30); paaR (MED193_17324): Transcriptional regulator of phenylacetic acid degradation, TetR family.

Biological process: Phenylacetic acid degradation
Effector: Phenylacetyl-CoA
Regulator family: TetR
Regulator locus tag: MED193_17324
Regulog: PaaR - Rhodobacterales
